One subsystem of iNRG857_1313, a genome-scale metabolic model of Escherichia coli O83:H1 str. NRG 857C: 246 reactions and 24 genes (part 2 of 2).

125. 2-acyl-glycerophospho-glycerol acyltransferase (n-C18:1)
   2-Acyl-sn-glycero-3-phosphoglycerol (n-C18:1) + ATP + Octadecenoate (n-C18:1) -> AMP + Phosphatidylglycerol (dioctadec-11-enoyl, n-C18:1) + Diphosphate  (cytosol)
   Genes: NRG857_14010
   MetaNetX MNXR94777

126. Aldose reductase (acetol)
   Acetol cytosol + H+ + Nicotinamide adenine dinucleotide - reduced -> (R)-Propane-1,2-diol + Nicotinamide adenine dinucleotide  (cytosol)
   Genes: gldA [NRG857_19715]
   MetaNetX MNXR95790

127. Glycerophosphodiester phosphodiesterase (Glycerophosphocholine), EC 3.1.4.46, 3.1.4.2
   Sn-Glycero-3-phosphocholine + H2O -> Choline + Glycerol 3-phosphate + H+  (cytosol)
   Genes: ugpQ [NRG857_17100]
   Rhea 16061, 16063; KEGG R01030; MetaNetX MNXR100410

128. Glycerophosphodiester phosphodiesterase (Glycerophosphocholine), EC 3.1.4.46, 3.1.4.2
   Sn-Glycero-3-phosphocholine + H2O -> Choline + Glycerol 3-phosphate + H+  (periplasm)
   Genes: glpQ [NRG857_11350]
   Rhea 16061, 16063; KEGG R01030; MetaNetX MNXR100410

129. Glycerophosphodiester phosphodiesterase (Glycerophosphoserine), EC 3.1.4.46
   Glycerophosphoserine + H2O -> Glycerol 3-phosphate + H+ + L-Serine  (cytosol)
   Genes: ugpQ [NRG857_17100]
   Rhea 29877, 29875; MetaNetX MNXR100412

130. Glycerophosphodiester phosphodiesterase (Glycerophosphoserine), EC 3.1.4.46
   Glycerophosphoserine + H2O -> Glycerol 3-phosphate + H+ + L-Serine  (periplasm)
   Genes: glpQ [NRG857_11350]
   Rhea 29877, 29875; MetaNetX MNXR100412

131. Glycerophosphodiester phosphodiesterase (Glycerophosphoinositol), EC 3.1.4.44
   Sn-Glycero-3-phospho-1-inositol + H2O -> Glycerol 3-phosphate + H+ + Myo-Inositol  (cytosol)
   Genes: ugpQ [NRG857_17100]
   Rhea 16502, 16501; KEGG R01193; MetaNetX MNXR100414

132. Glycerophosphodiester phosphodiesterase (Glycerophosphoinositol), EC 3.1.4.44
   Sn-Glycero-3-phospho-1-inositol + H2O -> Glycerol 3-phosphate + H+ + Myo-Inositol  (periplasm)
   Genes: glpQ [NRG857_11350]
   Rhea 16502, 16501; KEGG R01193; MetaNetX MNXR100414

133. Lysophospholipase L2 (2-acylglycerophosphotidate, n-C12:0), EC 3.1.1.5
   2-dodecanoyl-sn-glycerol 3-phosphate + H2O -> Dodecanoate (n-C12:0) + Glycerol 3-phosphate + 2 H+  (cytosol)
   Genes: NRG857_18985
   MetaNetX MNXR101162

134. Lysophospholipase L2 (2-acylglycerophosphotidate, n-C14:0), EC 3.1.1.5
   2-tetradecanoyl-sn-glycerol 3-phosphate + H2O -> Glycerol 3-phosphate + 2 H+ + Tetradecanoate (n-C14:0)  (cytosol)
   Genes: NRG857_18985
   MetaNetX MNXR101163

135. Lysophospholipase L2 (2-acylglycerophosphotidate, n-C14:1), EC 3.1.1.5
   2-tetradec-7-enoyl-sn-glycerol 3-phosphate + H2O -> Glycerol 3-phosphate + 2 H+ + Tetradecenoate (n-C14:1)  (cytosol)
   Genes: NRG857_18985
   MetaNetX MNXR101164

136. Lysophospholipase L2 (2-acylglycerophosphotidate, n-C16:0), EC 3.1.1.5
   2-hexadecanoyl-sn-glycerol 3-phosphate + H2O -> Glycerol 3-phosphate + 2 H+ + Hexadecanoate (n-C16:0)  (cytosol)
   Genes: NRG857_18985
   MetaNetX MNXR101165

137. Lysophospholipase L2 (2-acylglycerophosphotidate, n-C16:1)
   2-hexadec-9-enoyl-sn-glycerol 3-phosphate + H2O -> Glycerol 3-phosphate + 2 H+ + Hexadecenoate (n-C16:1)  (cytosol)
   Genes: NRG857_18985
   MetaNetX MNXR101166

138. Lysophospholipase L2 (2-acylglycerophosphotidate, n-C18:0), EC 3.1.1.5
   2-octadecanoyl-sn-glycerol 3-phosphate + H2O -> Glycerol 3-phosphate + 2 H+ + Octadecanoate (n-C18:0)  (cytosol)
   Genes: NRG857_18985
   MetaNetX MNXR101167

139. Lysophospholipase L2 (2-acylglycerophosphotidate, n-C18:1)
   2-octadec-11-enoyl-sn-glycerol 3-phosphate + H2O -> Glycerol 3-phosphate + 2 H+ + Octadecenoate (n-C18:1)  (cytosol)
   Genes: NRG857_18985
   MetaNetX MNXR101168

140. Lysophospholipase L2 (2-acylglycerophosphoethanolamine, n-C12:0)
   2-Acyl-sn-glycero-3-phosphoethanolamine (n-C12:0) + H2O -> Dodecanoate (n-C12:0) + Sn-Glycero-3-phosphoethanolamine + H+  (cytosol)
   Genes: NRG857_18985
   MetaNetX MNXR101183

141. Lysophospholipase L2 (2-acylglycerophosphoethanolamine, n-C14:0)
   2-Acyl-sn-glycero-3-phosphoethanolamine (n-C14:0) + H2O -> Sn-Glycero-3-phosphoethanolamine + H+ + Tetradecanoate (n-C14:0)  (cytosol)
   Genes: NRG857_18985
   MetaNetX MNXR101184

142. Lysophospholipase L2 (2-acylglycerophosphoethanolamine, n-C14:1)
   2-Acyl-sn-glycero-3-phosphoethanolamine (n-C14:1) + H2O -> Sn-Glycero-3-phosphoethanolamine + H+ + Tetradecenoate (n-C14:1)  (cytosol)
   Genes: NRG857_18985
   MetaNetX MNXR101185

143. Lysophospholipase L2 (2-acylglycerophosphoethanolamine, n-C16:0), EC 3.1.1.5
   2-Acyl-sn-glycero-3-phosphoethanolamine (n-C16:0) + H2O -> Sn-Glycero-3-phosphoethanolamine + H+ + Hexadecanoate (n-C16:0)  (cytosol)
   Genes: NRG857_18985
   MetaNetX MNXR101186

144. Lysophospholipase L2 (2-acylglycerophosphoethanolamine, n-C16:1)
   2-Acyl-sn-glycero-3-phosphoethanolamine (n-C16:1) + H2O -> Sn-Glycero-3-phosphoethanolamine + H+ + Hexadecenoate (n-C16:1)  (cytosol)
   Genes: NRG857_18985
   MetaNetX MNXR101187

145. Lysophospholipase L2 (2-acylglycerophosphoethanolamine, n-C18:0), EC 3.1.1.5
   2-Acyl-sn-glycero-3-phosphoethanolamine (n-C18:0) + H2O -> Sn-Glycero-3-phosphoethanolamine + H+ + Octadecanoate (n-C18:0)  (cytosol)
   Genes: NRG857_18985
   MetaNetX MNXR101188

146. Lysophospholipase L2 (2-acylglycerophosphoethanolamine, n-C18:1)
   2-Acyl-sn-glycero-3-phosphoethanolamine (n-C18:1) + H2O -> Sn-Glycero-3-phosphoethanolamine + H+ + Octadecenoate (n-C18:1)  (cytosol)
   Genes: NRG857_18985
   MetaNetX MNXR101189

147. Lysophospholipase L2 (2-acylglycerophosphoglycerol, n-C12:0)
   2-Acyl-sn-glycero-3-phosphoglycerol (n-C12:0) + H2O -> Dodecanoate (n-C12:0) + Glycerophosphoglycerol + H+  (cytosol)
   Genes: NRG857_18985
   MetaNetX MNXR101190

148. Lysophospholipase L2 (2-acylglycerophosphoglycerol, n-C14:0)
   2-Acyl-sn-glycero-3-phosphoglycerol (n-C14:0) + H2O -> Glycerophosphoglycerol + H+ + Tetradecanoate (n-C14:0)  (cytosol)
   Genes: NRG857_18985
   MetaNetX MNXR101191

149. Lysophospholipase L2 (2-acylglycerophosphoglycerol, n-C14:1)
   2-Acyl-sn-glycero-3-phosphoglycerol (n-C14:1) + H2O -> Glycerophosphoglycerol + H+ + Tetradecenoate (n-C14:1)  (cytosol)
   Genes: NRG857_18985
   MetaNetX MNXR101192

150. Lysophospholipase L2 (2-acylglycerophosphoglycerol, n-C16:0)
   2-Acyl-sn-glycero-3-phosphoglycerol (n-C16:0) + H2O -> Glycerophosphoglycerol + H+ + Hexadecanoate (n-C16:0)  (cytosol)
   Genes: NRG857_18985
   MetaNetX MNXR101193

151. Lysophospholipase L2 (2-acylglycerophosphoglycerol, n-C16:1)
   2-Acyl-sn-glycero-3-phosphoglycerol (n-C16:1) + H2O -> Glycerophosphoglycerol + H+ + Hexadecenoate (n-C16:1)  (cytosol)
   Genes: NRG857_18985
   MetaNetX MNXR101194

152. Lysophospholipase L2 (2-acylglycerophosphoglycerol, n-C18:0)
   2-Acyl-sn-glycero-3-phosphoglycerol (n-C18:0) + H2O -> Glycerophosphoglycerol + H+ + Octadecanoate (n-C18:0)  (cytosol)
   Genes: NRG857_18985
   MetaNetX MNXR101195

153. Lysophospholipase L2 (2-acylglycerophosphoglycerol, n-C18:1)
   2-Acyl-sn-glycero-3-phosphoglycerol (n-C18:1) + H2O -> Glycerophosphoglycerol + H+ + Octadecenoate (n-C18:1)  (cytosol)
   Genes: NRG857_18985
   MetaNetX MNXR101196

154. Phosphatidylglycerol phosphate phosphatase (periplasm, n-C14:0), EC 3.1.3.27
   H2O + Phosphatidylglycerophosphate (didodecanoyl, n-C12:0) -> Phosphatidylglycerol (didodecanoyl, n-C12:0) + Phosphate  (periplasm)
   Genes: NRG857_01965 or NRG857_06570
   MetaNetX MNXR102560

155. Cardiolipin synthase (periplasmic, n-C12:0)
   2 Phosphatidylglycerol (didodecanoyl, n-C12:0) <-> Cardiolipin (tetradodecanoyl, n-C12:0) + Glycerol  (periplasm)
   Genes: NRG857_03520 or cls [NRG857_06415]
   MetaNetX MNXR96781

156. Cardiolipin hydrolase (periplasm, n-C12:0)
   Cardiolipin (tetradodecanoyl, n-C12:0) + H2O -> H+ + 1,2-didodecanoyl-sn-glycerol 3-phosphate + Phosphatidylglycerol (didodecanoyl, n-C12:0)  (periplasm)
   MetaNetX MNXR96774

157. Phosphatidate phosphatase (periplasmic, n-C12:0)
   H2O + 1,2-didodecanoyl-sn-glycerol 3-phosphate -> 1,2-Diacyl-sn-glycerol (didodecanoyl, n-C12:0) + Phosphate  (periplasm)
   Genes: NRG857_06570
   MetaNetX MNXR102347

158. Phospholipase A1 (phosphatidate, n-C12:0) (periplasm), EC 3.1.1.32
   H2O + 1,2-didodecanoyl-sn-glycerol 3-phosphate -> 2-dodecanoyl-sn-glycerol 3-phosphate + Dodecanoate (n-C12:0)  (periplasm)
   Genes: NRG857_18965
   MetaNetX MNXR102967

159. Phospholipase A2 (phosphatidate, n-C12:0) (periplasm), EC 3.1.1.4
   H2O + 1,2-didodecanoyl-sn-glycerol 3-phosphate -> 1-dodecanoyl-sn-glycerol 3-phosphate + Dodecanoate (n-C12:0) + H+  (periplasm)
   Genes: NRG857_18965
   MetaNetX MNXR102989

160. Lysophospholipase L1 (2-acylglycerophosphotidate, n-C12:0) (periplasm), EC 3.1.1.5
   1-dodecanoyl-sn-glycerol 3-phosphate + H2O -> Dodecanoate (n-C12:0) + Glycerol 3-phosphate + H+  (periplasm)
   Genes: NRG857_02365
   MetaNetX MNXR101141

161. Phospholipase A1 (phosphatidylglycerol, n-C12:0) (periplasm)
   H2O + Phosphatidylglycerol (didodecanoyl, n-C12:0) -> 2-Acyl-sn-glycero-3-phosphoglycerol (n-C12:0) + Dodecanoate (n-C12:0) + H+  (periplasm)
   Genes: NRG857_18965
   MetaNetX MNXR102981

162. Phospholipase A2 (phosphatidylglycerol, n-C12:0) (periplasm)
   H2O + Phosphatidylglycerol (didodecanoyl, n-C12:0) -> 1-Acyl-sn-glycero-3-phosphoglycerol (n-C12:0) + Dodecanoate (n-C12:0) + H+  (periplasm)
   Genes: NRG857_18965
   MetaNetX MNXR103003

163. Lysophospholipase L1 (2-acylglycerophosphoglycerol, n-C12:0) (periplasm)
   1-Acyl-sn-glycero-3-phosphoglycerol (n-C12:0) + H2O -> Dodecanoate (n-C12:0) + Glycerophosphoglycerol + H+  (periplasm)
   Genes: NRG857_02365
   MetaNetX MNXR101155

164. Glycerophosphodiester phosphodiesterase (Glycerophosphoglycerol), EC 3.1.4.46
   Glycerophosphoglycerol + H2O -> Glycerol 3-phosphate + Glycerol + H+  (periplasm)
   Genes: glpQ [NRG857_11350]
   MetaNetX MNXR100413

165. Cardiolipin synthase (periplasmic, n-C14:0)
   2 Phosphatidylglycerol (ditetradecanoyl, n-C14:0) <-> Cardiolipin (tetratetradecanoyl, n-C14:0) + Glycerol  (periplasm)
   Genes: cls [NRG857_06415] or NRG857_03520
   MetaNetX MNXR96782

166. Cardiolipin hydrolase (periplasm, n-C14:0)
   Cardiolipin (tetratetradecanoyl, n-C14:0) + H2O -> H+ + 1,2-ditetradecanoyl-sn-glycerol 3-phosphate + Phosphatidylglycerol (ditetradecanoyl, n-C14:0)  (periplasm)
   MetaNetX MNXR96775

167. Phosphatidate phosphatase (periplasmic, n-C14:0)
   H2O + 1,2-ditetradecanoyl-sn-glycerol 3-phosphate -> 1,2-Diacyl-sn-glycerol (ditetradecanoyl, n-C14:0) + Phosphate  (periplasm)
   Genes: NRG857_06570
   MetaNetX MNXR102348

168. Phospholipase A1 (phosphatidate, n-C14:0) (periplasm), EC 3.1.1.32
   H2O + 1,2-ditetradecanoyl-sn-glycerol 3-phosphate -> 2-tetradecanoyl-sn-glycerol 3-phosphate + Tetradecanoate (n-C14:0)  (periplasm)
   Genes: NRG857_18965
   MetaNetX MNXR102968

169. Phospholipase A2 (phosphatidate, n-C14:0) (periplasm), EC 3.1.1.4
   H2O + 1,2-ditetradecanoyl-sn-glycerol 3-phosphate -> 1-tetradecanoyl-sn-glycerol 3-phosphate + H+ + Tetradecanoate (n-C14:0)  (periplasm)
   Genes: NRG857_18965
   MetaNetX MNXR102990

170. Lysophospholipase L1 (2-acylglycerophosphotidate, n-C14:0) (periplasm), EC 3.1.1.5
   1-tetradecanoyl-sn-glycerol 3-phosphate + H2O -> Glycerol 3-phosphate + H+ + Tetradecanoate (n-C14:0)  (periplasm)
   Genes: NRG857_02365
   MetaNetX MNXR101142

171. Phospholipase A1 (phosphatidylglycerol, n-C14:0) (periplasm)
   H2O + Phosphatidylglycerol (ditetradecanoyl, n-C14:0) -> 2-Acyl-sn-glycero-3-phosphoglycerol (n-C14:0) + H+ + Tetradecanoate (n-C14:0)  (periplasm)
   Genes: NRG857_18965
   MetaNetX MNXR102982

172. Phospholipase A2 (phosphatidylglycerol, n-C14:0) (periplasm)
   H2O + Phosphatidylglycerol (ditetradecanoyl, n-C14:0) -> 1-Acyl-sn-glycero-3-phosphoglycerol (n-C14:0) + H+ + Tetradecanoate (n-C14:0)  (periplasm)
   Genes: NRG857_18965
   MetaNetX MNXR103004

173. Lysophospholipase L1 (2-acylglycerophosphoglycerol, n-C14:0) (periplasm)
   1-Acyl-sn-glycero-3-phosphoglycerol (n-C14:0) + H2O -> Glycerophosphoglycerol + H+ + Tetradecanoate (n-C14:0)  (periplasm)
   Genes: NRG857_02365
   MetaNetX MNXR101156

174. Cardiolipin synthase (periplasmic, n-C14:1)
   2 Phosphatidylglycerol (ditetradec-7-enoyl, n-C14:1) <-> Cardiolipin (tetratetradec-7-enoyl, n-C14:1) + Glycerol  (periplasm)
   Genes: NRG857_03520 or cls [NRG857_06415]
   MetaNetX MNXR96783

175. Cardiolipin hydrolase (periplasm, n-C14:1)
   Cardiolipin (tetratetradec-7-enoyl, n-C14:1) + H2O -> H+ + 1,2-ditetradec-7-enoyl-sn-glycerol 3-phosphate + Phosphatidylglycerol (ditetradec-7-enoyl, n-C14:1)  (periplasm)
   MetaNetX MNXR96776

176. Phosphatidate phosphatase (periplasmic, n-C14:1)
   H2O + 1,2-ditetradec-7-enoyl-sn-glycerol 3-phosphate -> 1,2-Diacyl-sn-glycerol (ditetradec-7-enoyl, n-C14:1) + Phosphate  (periplasm)
   Genes: NRG857_06570
   MetaNetX MNXR102349

177. Phospholipase A1 (phosphatidate, n-C14:1) (periplasm), EC 3.1.1.32
   H2O + 1,2-ditetradec-7-enoyl-sn-glycerol 3-phosphate -> 2-tetradec-7-enoyl-sn-glycerol 3-phosphate + Tetradecenoate (n-C14:1)  (periplasm)
   Genes: NRG857_18965
   MetaNetX MNXR102969

178. Phospholipase A2 (phosphatidate, n-C14:1) (periplasm), EC 3.1.1.4
   H2O + 1,2-ditetradec-7-enoyl-sn-glycerol 3-phosphate -> 1-tetradec-7-enoyl-sn-glycerol 3-phosphate + H+ + Tetradecenoate (n-C14:1)  (periplasm)
   Genes: NRG857_18965
   MetaNetX MNXR102991

179. Lysophospholipase L1 (2-acylglycerophosphotidate, n-C14:1) (periplasm), EC 3.1.1.5
   1-tetradec-7-enoyl-sn-glycerol 3-phosphate + H2O -> Glycerol 3-phosphate + H+ + Tetradecenoate (n-C14:1)  (periplasm)
   Genes: NRG857_02365
   MetaNetX MNXR101143

180. Phospholipase A1 (phosphatidylglycerol, n-C14:1) (periplasm)
   H2O + Phosphatidylglycerol (ditetradec-7-enoyl, n-C14:1) -> 2-Acyl-sn-glycero-3-phosphoglycerol (n-C14:1) + H+ + Tetradecenoate (n-C14:1)  (periplasm)
   Genes: NRG857_18965
   MetaNetX MNXR102983

181. Phospholipase A2 (phosphatidylglycerol, n-C14:1) (periplasm)
   H2O + Phosphatidylglycerol (ditetradec-7-enoyl, n-C14:1) -> 1-Acyl-sn-glycero-3-phosphoglycerol (n-C14:1) + H+ + Tetradecenoate (n-C14:1)  (periplasm)
   Genes: NRG857_18965
   MetaNetX MNXR103005

182. Lysophospholipase L1 (2-acylglycerophosphoglycerol, n-C14:1) (periplasm)
   1-Acyl-sn-glycero-3-phosphoglycerol (n-C14:1) + H2O -> Glycerophosphoglycerol + H+ + Tetradecenoate (n-C14:1)  (periplasm)
   Genes: NRG857_02365
   MetaNetX MNXR101157

183. Cardiolipin synthase (periplasmic, n-C16:0)
   2 Phosphatidylglycerol (dihexadecanoyl, n-C16:0) <-> Cardiolipin (tetrahexadecanoyl, n-C16:0) + Glycerol  (periplasm)
   Genes: NRG857_03520 or cls [NRG857_06415]
   MetaNetX MNXR96784

184. Cardiolipin hydrolase (periplasm, n-C16:0)
   Cardiolipin (tetrahexadecanoyl, n-C16:0) + H2O -> H+ + 1,2-dihexadecanoyl-sn-glycerol 3-phosphate + Phosphatidylglycerol (dihexadecanoyl, n-C16:0)  (periplasm)
   MetaNetX MNXR96777

185. Phosphatidate phosphatase (periplasmic, n-C16:0), EC 3.1.3.4
   H2O + 1,2-dihexadecanoyl-sn-glycerol 3-phosphate -> 1,2-Diacyl-sn-glycerol (dihexadecanoyl, n-C16:0) + Phosphate  (periplasm)
   Genes: NRG857_06570
   MetaNetX MNXR102350

186. Phospholipase A1 (phosphatidate, n-C16:0) (periplasm), EC 3.1.1.32
   H2O + 1,2-dihexadecanoyl-sn-glycerol 3-phosphate -> 2-hexadecanoyl-sn-glycerol 3-phosphate + Hexadecanoate (n-C16:0)  (periplasm)
   Genes: NRG857_18965
   MetaNetX MNXR102970

187. Phospholipase A2 (phosphatidate, n-C16:0) (periplasm), EC 3.1.1.4
   H2O + 1,2-dihexadecanoyl-sn-glycerol 3-phosphate -> 1-hexadecanoyl-sn-glycerol 3-phosphate + H+ + Hexadecanoate (n-C16:0)  (periplasm)
   Genes: NRG857_18965
   MetaNetX MNXR102992

188. Lysophospholipase L1 (2-acylglycerophosphotidate, n-C16:0) (periplasm), EC 3.1.1.5
   1-hexadecanoyl-sn-glycerol 3-phosphate + H2O -> Glycerol 3-phosphate + H+ + Hexadecanoate (n-C16:0)  (periplasm)
   Genes: NRG857_02365
   MetaNetX MNXR101144

189. Phospholipase A1 (phosphatidylglycerol, n-C16:0) (periplasm)
   H2O + Phosphatidylglycerol (dihexadecanoyl, n-C16:0) -> 2-Acyl-sn-glycero-3-phosphoglycerol (n-C16:0) + H+ + Hexadecanoate (n-C16:0)  (periplasm)
   Genes: NRG857_18965
   MetaNetX MNXR102984

190. Phospholipase A2 (phosphatidylglycerol, n-C16:0) (periplasm)
   H2O + Phosphatidylglycerol (dihexadecanoyl, n-C16:0) -> 1-Acyl-sn-glycero-3-phosphoglycerol (n-C16:0) + H+ + Hexadecanoate (n-C16:0)  (periplasm)
   Genes: NRG857_18965
   MetaNetX MNXR103006

191. Lysophospholipase L1 (2-acylglycerophosphoglycerol, n-C16:0) (periplasm)
   1-Acyl-sn-glycero-3-phosphoglycerol (n-C16:0) + H2O -> Glycerophosphoglycerol + H+ + Hexadecanoate (n-C16:0)  (periplasm)
   Genes: NRG857_02365
   MetaNetX MNXR101158

192. Cardiolipin synthase (periplasmic, n-C16:1)
   2 Phosphatidylglycerol (dihexadec-9-enoyl, n-C16:1) <-> Cardiolipin (tetrahexadec-9-enoyl, n-C16:1) + Glycerol  (periplasm)
   Genes: cls [NRG857_06415] or NRG857_03520
   MetaNetX MNXR96786

193. Cardiolipin hydrolase (periplasm, n-C16:1)
   Cardiolipin (tetrahexadec-9-enoyl, n-C16:1) + H2O -> H+ + 1,2-dihexadec-9-enoyl-sn-glycerol 3-phosphate + Phosphatidylglycerol (dihexadec-9-enoyl, n-C16:1)  (periplasm)
   MetaNetX MNXR96778

194. Phosphatidate phosphatase (periplasmic, n-C16:1)
   H2O + 1,2-dihexadec-9-enoyl-sn-glycerol 3-phosphate -> 1,2-Diacyl-sn-glycerol (dihexadec-9-enoyl, n-C16:1) + Phosphate  (periplasm)
   Genes: NRG857_06570
   MetaNetX MNXR102353

195. Phospholipase A1 (phosphatidate, n-C16:1) (periplasm)
   H2O + 1,2-dihexadec-9-enoyl-sn-glycerol 3-phosphate -> 2-hexadec-9-enoyl-sn-glycerol 3-phosphate + Hexadecenoate (n-C16:1)  (periplasm)
   Genes: NRG857_18965
   MetaNetX MNXR102971

196. Phospholipase A2 (phosphatidate, n-C16:1) (periplasm)
   H2O + 1,2-dihexadec-9-enoyl-sn-glycerol 3-phosphate -> 1-hexadec-9-enoyl-sn-glycerol 3-phosphate + H+ + Hexadecenoate (n-C16:1)  (periplasm)
   Genes: NRG857_18965
   MetaNetX MNXR102993

197. Lysophospholipase L1 (2-acylglycerophosphotidate, n-C16:1) (periplasm)
   1-hexadec-9-enoyl-sn-glycerol 3-phosphate + H2O -> Glycerol 3-phosphate + H+ + Hexadecenoate (n-C16:1)  (periplasm)
   Genes: NRG857_02365
   MetaNetX MNXR101145

198. Phospholipase A1 (phosphatidylglycerol, n-C16:1) (periplasm)
   H2O + Phosphatidylglycerol (dihexadec-9-enoyl, n-C16:1) -> 2-Acyl-sn-glycero-3-phosphoglycerol (n-C16:1) + H+ + Hexadecenoate (n-C16:1)  (periplasm)
   Genes: NRG857_18965
   MetaNetX MNXR102985

199. Phospholipase A2 (phosphatidylglycerol, n-C16:1) (periplasm)
   H2O + Phosphatidylglycerol (dihexadec-9-enoyl, n-C16:1) -> 1-Acyl-sn-glycero-3-phosphoglycerol (n-C16:1) + H+ + Hexadecenoate (n-C16:1)  (periplasm)
   Genes: NRG857_18965
   MetaNetX MNXR103007

200. Lysophospholipase L1 (2-acylglycerophosphoglycerol, n-C16:1) (periplasm)
   1-Acyl-sn-glycero-3-phosphoglycerol (n-C16:1) + H2O -> Glycerophosphoglycerol + H+ + Hexadecenoate (n-C16:1)  (periplasm)
   Genes: NRG857_02365
   MetaNetX MNXR101159

201. Cardiolipin synthase (periplasmic, n-C18:0)
   2 Phosphatidylglycerol (dioctadecanoyl, n-C18:0) <-> Cardiolipin (tetraoctadecanoyl, n-C18:0) + Glycerol  (periplasm)
   Genes: NRG857_03520 or cls [NRG857_06415]
   MetaNetX MNXR96787

202. Cardiolipin hydrolase (periplasm, n-C18:0)
   Cardiolipin (tetraoctadecanoyl, n-C18:0) + H2O -> H+ + 1,2-dioctadecanoyl-sn-glycerol 3-phosphate + Phosphatidylglycerol (dioctadecanoyl, n-C18:0)  (periplasm)
   MetaNetX MNXR96779

203. Phosphatidate phosphatase (periplasmic, n-C18:0)
   H2O + 1,2-dioctadecanoyl-sn-glycerol 3-phosphate -> 1,2-Diacyl-sn-glycerol (dioctadecanoyl, n-C18:0) + Phosphate  (periplasm)
   Genes: NRG857_06570
   MetaNetX MNXR102354

204. Phospholipase A1 (phosphatidate, n-C18:0) (periplasm), EC 3.1.1.32
   H2O + 1,2-dioctadecanoyl-sn-glycerol 3-phosphate -> 2-octadecanoyl-sn-glycerol 3-phosphate + Octadecanoate (n-C18:0)  (periplasm)
   Genes: NRG857_18965
   MetaNetX MNXR102972

205. Phospholipase A2 (phosphatidate, n-C18:0) (periplasm), EC 3.1.1.4
   H2O + 1,2-dioctadecanoyl-sn-glycerol 3-phosphate -> 1-octadecanoyl-sn-glycerol 3-phosphate + H+ + Octadecanoate (n-C18:0)  (periplasm)
   Genes: NRG857_18965
   MetaNetX MNXR102994

206. Lysophospholipase L1 (2-acylglycerophosphotidate, n-C18:0) (periplasm), EC 3.1.1.5
   1-octadecanoyl-sn-glycerol 3-phosphate + H2O -> Glycerol 3-phosphate + H+ + Octadecanoate (n-C18:0)  (periplasm)
   Genes: NRG857_02365
   MetaNetX MNXR101146

207. Phospholipase A2 (phosphatidylglycerol, n-C18:0) (periplasm)
   H2O + Phosphatidylglycerol (dioctadecanoyl, n-C18:0) -> 1-Acyl-sn-glycero-3-phosphoglycerol (n-C18:0) + H+ + Octadecanoate (n-C18:0)  (periplasm)
   Genes: NRG857_18965
   MetaNetX MNXR103008

208. Lysophospholipase L1 (2-acylglycerophosphoglycerol, n-C18:0) (periplasm)
   1-Acyl-sn-glycero-3-phosphoglycerol (n-C18:0) + H2O -> Glycerophosphoglycerol + H+ + Octadecanoate (n-C18:0)  (periplasm)
   Genes: NRG857_02365
   MetaNetX MNXR101160

209. Phospholipase A1 (phosphatidylglycerol, n-C18:0) (periplasm)
   H2O + Phosphatidylglycerol (dioctadecanoyl, n-C18:0) -> 2-Acyl-sn-glycero-3-phosphoglycerol (n-C18:0) + H+ + Octadecanoate (n-C18:0)  (periplasm)
   Genes: NRG857_18965
   MetaNetX MNXR102986

210. Cardiolipin synthase (periplasmic, n-C18:1)
   2 Phosphatidylglycerol (dioctadec-11-enoyl, n-C18:1) <-> Cardiolipin (tetraoctadec-11-enoyl, n-C18:1) + Glycerol  (periplasm)
   Genes: NRG857_03520 or cls [NRG857_06415]
   MetaNetX MNXR96788

211. Cardiolipin hydrolase (periplasm, n-C18:1)
   Cardiolipin (tetraoctadec-11-enoyl, n-C18:1) + H2O -> H+ + 1,2-dioctadec-11-enoyl-sn-glycerol 3-phosphate + Phosphatidylglycerol (dioctadec-11-enoyl, n-C18:1)  (periplasm)
   MetaNetX MNXR96780

212. Phosphatidate phosphatase (periplasmic, n-C18:1)
   H2O + 1,2-dioctadec-11-enoyl-sn-glycerol 3-phosphate -> 1,2-Diacyl-sn-glycerol (dioctadec-11-enoyl, n-C18:1) + Phosphate  (periplasm)
   Genes: NRG857_06570
   MetaNetX MNXR102356

213. Phospholipase A1 (phosphatidate, n-C18:1) (periplasm)
   H2O + 1,2-dioctadec-11-enoyl-sn-glycerol 3-phosphate -> 2-octadec-11-enoyl-sn-glycerol 3-phosphate + Octadecenoate (n-C18:1)  (periplasm)
   Genes: NRG857_18965
   MetaNetX MNXR102973

214. Phospholipase A2 (phosphatidate, n-C18:1) (periplasm)
   H2O + 1,2-dioctadec-11-enoyl-sn-glycerol 3-phosphate -> 1-octadec-11-enoyl-sn-glycerol 3-phosphate + H+ + Octadecenoate (n-C18:1)  (periplasm)
   Genes: NRG857_18965
   MetaNetX MNXR102995

215. Lysophospholipase L1 (2-acylglycerophosphotidate, n-C18:1) (periplasm)
   1-octadec-11-enoyl-sn-glycerol 3-phosphate + H2O -> Glycerol 3-phosphate + H+ + Octadecenoate (n-C18:1)  (periplasm)
   Genes: NRG857_02365
   MetaNetX MNXR101147

216. Phospholipase A1 (phosphatidylglycerol, n-C18:1) (periplasm)
   H2O + Phosphatidylglycerol (dioctadec-11-enoyl, n-C18:1) -> 2-Acyl-sn-glycero-3-phosphoglycerol (n-C18:1) + H+ + Octadecenoate (n-C18:1)  (periplasm)
   Genes: NRG857_18965
   MetaNetX MNXR102987

217. Phospholipase A2 (phosphatidylglycerol, n-C18:1) (periplasm)
   H2O + Phosphatidylglycerol (dioctadec-11-enoyl, n-C18:1) -> 1-Acyl-sn-glycero-3-phosphoglycerol (n-C18:1) + H+ + Octadecenoate (n-C18:1)  (periplasm)
   Genes: NRG857_18965
   MetaNetX MNXR103009

218. Lysophospholipase L1 (2-acylglycerophosphoglycerol, n-C18:1) (periplasm)
   1-Acyl-sn-glycero-3-phosphoglycerol (n-C18:1) + H2O -> Glycerophosphoglycerol + H+ + Octadecenoate (n-C18:1)  (periplasm)
   Genes: NRG857_02365
   MetaNetX MNXR101161

219. Phosphatidylglycerol phosphate phosphatase (periplasm, n-C14:0)
   H2O + Phosphatidylglycerophosphate (ditetradecanoyl, n-C14:0) -> Phosphatidylglycerol (ditetradecanoyl, n-C14:0) + Phosphate  (periplasm)
   Genes: NRG857_01965 or NRG857_06570
   MetaNetX MNXR102561

220. Phosphatidylglycerol phosphate phosphatase (periplasm, n-C14:1)
   H2O + Phosphatidylglycerophosphate (ditetradec-7-enoyl, n-C14:1) -> Phosphatidylglycerol (ditetradec-7-enoyl, n-C14:1) + Phosphate  (periplasm)
   Genes: NRG857_01965 or NRG857_06570
   MetaNetX MNXR102562

221. Phosphatidylglycerol phosphate phosphatase (periplasm, n-C16:0), EC 3.1.3.27
   H2O + Phosphatidylglycerophosphate (dihexadecanoyl, n-C16:0) -> Phosphatidylglycerol (dihexadecanoyl, n-C16:0) + Phosphate  (periplasm)
   Genes: NRG857_01965 or NRG857_06570
   MetaNetX MNXR102563

222. Phosphatidylglycerol phosphate phosphatase (periplasm, n-C16:1), EC 3.1.3.27
   H2O + Phosphatidylglycerophosphate (dihexadec-9-enoyl, n-C16:1) -> Phosphatidylglycerol (dihexadec-9-enoyl, n-C16:1) + Phosphate  (periplasm)
   Genes: NRG857_01965 or NRG857_06570
   MetaNetX MNXR102565

223. Phosphatidylglycerol phosphate phosphatase (periplasm, n-C18:0), EC 3.1.3.27
   H2O + Phosphatidylglycerophosphate (dioctadecanoyl, n-C18:0) -> Phosphatidylglycerol (dioctadecanoyl, n-C18:0) + Phosphate  (periplasm)
   Genes: NRG857_01965 or NRG857_06570
   MetaNetX MNXR102566

224. Phosphatidylglycerol phosphate phosphatase (periplasm, n-C18:1), EC 3.1.3.27
   H2O + Phosphatidylglycerophosphate (dioctadec-11-enoyl, n-C18:1) -> Phosphatidylglycerol (dioctadec-11-enoyl, n-C18:1) + Phosphate  (periplasm)
   Genes: NRG857_01965 or NRG857_06570
   MetaNetX MNXR102567

225. Phospholipase A1 (phosphatidylethanolamine, n-C12:0) (periplasm)
   H2O + Phosphatidylethanolamine (didodecanoyl, n-C12:0) -> 2-Acyl-sn-glycero-3-phosphoethanolamine (n-C12:0) + Dodecanoate (n-C12:0) + H+  (periplasm)
   Genes: NRG857_18965
   MetaNetX MNXR102974

226. Phospholipase A1 (phosphatidylethanolamine, n-C14:0) (periplasm)
   H2O + Phosphatidylethanolamine (ditetradecanoyl, n-C14:0) -> 2-Acyl-sn-glycero-3-phosphoethanolamine (n-C14:0) + H+ + Tetradecanoate (n-C14:0)  (periplasm)
   Genes: NRG857_18965
   MetaNetX MNXR102975

227. Phospholipase A1 (phosphatidylethanolamine, n-C14:1) (periplasm)
   H2O + Phosphatidylethanolamine (ditetradec-7-enoyl, n-C14:1) -> 2-Acyl-sn-glycero-3-phosphoethanolamine (n-C14:1) + H+ + Tetradecenoate (n-C14:1)  (periplasm)
   Genes: NRG857_18965
   MetaNetX MNXR102976

228. Phospholipase A1 (phosphatidylethanolamine, n-C16:0) (periplasm), EC 3.1.1.32
   H2O + Phosphatidylethanolamine (dihexadecanoyl, n-C16:0) -> 2-Acyl-sn-glycero-3-phosphoethanolamine (n-C16:0) + H+ + Hexadecanoate (n-C16:0)  (periplasm)
   Genes: NRG857_18965
   MetaNetX MNXR102977

229. Phospholipase A2 (phosphatidylethanolamine, n-C12:0) (periplasm)
   H2O + Phosphatidylethanolamine (didodecanoyl, n-C12:0) -> 1-Acyl-sn-glycero-3-phosphoethanolamine (n-C12:0) + Dodecanoate (n-C12:0) + H+  (periplasm)
   Genes: NRG857_18965
   MetaNetX MNXR102996

230. Lysophospholipase L1 (2-acylglycerophosphoethanolamine, n-C12:0) (periplasm)
   1-Acyl-sn-glycero-3-phosphoethanolamine (n-C12:0) + H2O -> Dodecanoate (n-C12:0) + Sn-Glycero-3-phosphoethanolamine + H+  (periplasm)
   Genes: NRG857_02365
   MetaNetX MNXR101148

231. Glycerophosphodiester phosphodiesterase (Glycerophosphoethanolamine), EC 3.1.4.46, 3.1.4.2
   Sn-Glycero-3-phosphoethanolamine + H2O -> Ethanolamine + Glycerol 3-phosphate + H+  (periplasm)
   Genes: glpQ [NRG857_11350]
   Rhea 29320, 29322; KEGG R01470; MetaNetX MNXR100411

232. Phospholipase A1 (phosphatidylethanolamine, n-C16:1) (periplasm)
   H2O + Phosphatidylethanolamine (dihexadec-9enoyl, n-C16:1) -> 2-Acyl-sn-glycero-3-phosphoethanolamine (n-C16:1) + H+ + Hexadecenoate (n-C16:1)  (periplasm)
   Genes: NRG857_18965
   MetaNetX MNXR102978

233. Phospholipase A1 (phosphatidylethanolamine, n-C18:0) (periplasm), EC 3.1.1.32
   H2O + Phosphatidylethanolamine (dioctadecanoyl, n-C18:0) -> 2-Acyl-sn-glycero-3-phosphoethanolamine (n-C18:0) + H+ + Octadecanoate (n-C18:0)  (periplasm)
   Genes: NRG857_18965
   MetaNetX MNXR102979

234. Phospholipase A1 (phosphatidylethanolamine, n-C18:1) (periplasm)
   H2O + Phosphatidylethanolamine (dioctadec-11-enoyl, n-C18:1) -> 2-Acyl-sn-glycero-3-phosphoethanolamine (n-C18:1) + H+ + Octadecenoate (n-C18:1)  (periplasm)
   Genes: NRG857_18965
   MetaNetX MNXR102980

235. Phospholipase A2 (phosphatidylethanolamine, n-C14:0) (periplasm)
   H2O + Phosphatidylethanolamine (ditetradecanoyl, n-C14:0) -> 1-Acyl-sn-glycero-3-phosphoethanolamine (n-C14:0) + H+ + Tetradecanoate (n-C14:0)  (periplasm)
   Genes: NRG857_18965
   MetaNetX MNXR102997

236. Lysophospholipase L1 (2-acylglycerophosphoethanolamine, n-C14:0) (periplasm)
   1-Acyl-sn-glycero-3-phosphoethanolamine (n-C14:0) + H2O -> Sn-Glycero-3-phosphoethanolamine + H+ + Tetradecanoate (n-C14:0)  (periplasm)
   Genes: NRG857_02365
   MetaNetX MNXR101149

237. Phospholipase A2 (phosphatidylethanolamine, n-C14:1) (periplasm)
   H2O + Phosphatidylethanolamine (ditetradec-7-enoyl, n-C14:1) -> 1-Acyl-sn-glycero-3-phosphoethanolamine (n-C14:1) + H+ + Tetradecenoate (n-C14:1)  (periplasm)
   Genes: NRG857_18965
   MetaNetX MNXR102998

238. Lysophospholipase L1 (2-acylglycerophosphoethanolamine, n-C14:1) (periplasm)
   1-Acyl-sn-glycero-3-phosphoethanolamine (n-C14:1) + H2O -> Sn-Glycero-3-phosphoethanolamine + H+ + Tetradecenoate (n-C14:1)  (periplasm)
   Genes: NRG857_02365
   MetaNetX MNXR101150

239. Phospholipase A2 (phosphatidylethanolamine, n-C16:0) (periplasm)
   H2O + Phosphatidylethanolamine (dihexadecanoyl, n-C16:0) -> 1-Acyl-sn-glycero-3-phosphoethanolamine (n-C16:0) + H+ + Hexadecanoate (n-C16:0)  (periplasm)
   Genes: NRG857_18965
   MetaNetX MNXR102999

240. Lysophospholipase L1 (2-acylglycerophosphoethanolamine, n-C16:0) (periplasm)
   1-Acyl-sn-glycero-3-phosphoethanolamine (n-C16:0) + H2O -> Sn-Glycero-3-phosphoethanolamine + H+ + Hexadecanoate (n-C16:0)  (periplasm)
   Genes: NRG857_02365
   Rhea 40891, 40893; MetaNetX MNXR101151

241. Phospholipase A2 (phosphatidylethanolamine, n-C16:1) (periplasm)
   H2O + Phosphatidylethanolamine (dihexadec-9enoyl, n-C16:1) -> 1-Acyl-sn-glycero-3-phosphoethanolamine (n-C16:1) + H+ + Hexadecenoate (n-C16:1)  (periplasm)
   Genes: NRG857_18965
   MetaNetX MNXR103000

242. Lysophospholipase L1 (2-acylglycerophosphoethanolamine, n-C16:1) (periplasm)
   1-Acyl-sn-glycero-3-phosphoethanolamine (n-C16:1) + H2O -> Sn-Glycero-3-phosphoethanolamine + H+ + Hexadecenoate (n-C16:1)  (periplasm)
   Genes: NRG857_02365
   MetaNetX MNXR101152

243. Phospholipase A2 (phosphatidylethanolamine, n-C18:0) (periplasm)
   H2O + Phosphatidylethanolamine (dioctadecanoyl, n-C18:0) -> 1-Acyl-sn-glycero-3-phosphoethanolamine (n-C18:0) + H+ + Octadecanoate (n-C18:0)  (periplasm)
   Genes: NRG857_18965
   MetaNetX MNXR143296

244. Lysophospholipase L1 (2-acylglycerophosphoethanolamine, n-C18:0) (periplasm)
   1-Acyl-sn-glycero-3-phosphoethanolamine (n-C18:0) + H2O -> Sn-Glycero-3-phosphoethanolamine + H+ + Octadecanoate (n-C18:0)  (periplasm)
   Genes: NRG857_02365
   MetaNetX MNXR143196

245. Phospholipase A2 (phosphatidylethanolamine, n-C18:1) (periplasm)
   H2O + Phosphatidylethanolamine (dioctadec-11-enoyl, n-C18:1) -> 1-Acyl-sn-glycero-3-phosphoethanolamine (n-C18:1) + H+ + Octadecenoate (n-C18:1)  (periplasm)
   Genes: NRG857_18965
   MetaNetX MNXR103002

246. Lysophospholipase L1 (2-acylglycerophosphoethanolamine, n-C18:1) (periplasm)
   1-Acyl-sn-glycero-3-phosphoethanolamine (n-C18:1) + H2O -> Sn-Glycero-3-phosphoethanolamine + H+ + Octadecenoate (n-C18:1)  (periplasm)
   Genes: NRG857_02365
   MetaNetX MNXR101154

Subsystem: Glycerophospholipid Metabolism